Target: EPHA1
Organism: Homo sapiens
Identifier: P21709
Protein name: Ephrin type-A receptor 1

Regulation collected from pathway and interaction resources:
- EFNA1 (Ephrin-A1) activates EPHA1 [CellCall, CellChatDB, CellPhoneDB, CellTalkDB, DLRP, EMBRACE, Fantom5, HPMR, HPRD, ICELLNET, Ramilowski2015, SIGNOR, STRING, SignaLink3, Wang, connectomeDB2020, iTALK; PMID 11519828, 8755474, 9330863, 15114347, 24003208, 11114742, 9576626, 18988627, 23331499, 9267020]
- EFNA3 (Ephrin-A3) acts on EPHA1 [CellCall, CellChatDB, CellPhoneDB, CellTalkDB, DLRP, EMBRACE, ICELLNET, LRdb, Ramilowski2015, connectomeDB2020, iTALK; PMID 15114347, 28589441, 24003208, 11114742, 16466970]
- EFNA2 (Ephrin-A2) acts on EPHA1 [CellCall, CellChatDB, CellPhoneDB, CellTalkDB, DLRP, EMBRACE, ICELLNET, LRdb, connectomeDB2020, iTALK; PMID 15114347, 28589441, 24003208, 11114742]
- EFNA4 (Ephrin-A4) acts on EPHA1 [CellCall, CellChatDB, CellPhoneDB, CellTalkDB, DLRP, EMBRACE, ICELLNET, LRdb, connectomeDB2020, iTALK; PMID 15114347, 28589441, 24003208, 11114742]
- EFNA5 (Ephrin-A5) acts on EPHA1 [CellCall, CellChatDB, CellPhoneDB, CellTalkDB, DLRP, EMBRACE, ICELLNET, LRdb, connectomeDB2020, iTALK; PMID 15114347, 28589441, 24003208, 11114742]
- CBL (E3 ubiquitin-protein ligase CBL) acts on EPHA1 [ACSN; PMID 10514377, 17635922]
- Signalling regulators without a cited paper, each inhibits EPHA1: BLK, FGR, FYN, HCK, LCK, LYN, SRC, YES1 [Wang]
- Signalling regulators without a cited paper, each acts on EPHA1: EFNA4-EFNA3 [EMBRACE, Ramilowski2015]
- Small molecules without a cited paper, each acts on EPHA1: 3081361 [CancerDrugsDB]

Intercellular roles and location: adhesion, cell adhesion, cell surface, cell surface ligand, extracellular, plasma membrane, plasma membrane transmembrane, receptor, transmembrane, transmembrane predicted
NetPath pathways: Epidermal growth factor receptor (EGFR)
SignaLink pathways: Receptor tyrosine kinase